Target: DNAI1
Organism: Homo sapiens
Identifier: Q9UI46
Protein name: Dynein axonemal intermediate chain 1

Regulation collected from pathway and interaction resources:
- AR (Androgen receptor) regulates transcription of DNAI1 [HTRIdb; PMID 20610535]
- FOXJ1 (Forkhead box protein J1) induces transcription of DNAI1 [SIGNOR; PMID 23822649]
- HIF1A (Hypoxia-inducible factor 1-alpha) regulates transcription of DNAI1 [HTRIdb; PMID 19828020]

Intercellular roles and location: ecm, intracellular